Type: protein
Organism: Homo sapiens

Curated causal relations that act on it:
1. HUNK (Hormonally up-regulated neu tumor-associated kinase) up-regulates the activity of [this protein] by phosphorylation at Thr35 (TVRTQILtGKELRVA).
  Evidence (PMID 31438969; Homo sapiens, HEK-293 cell): [this protein] is phosphorylated at T35 and the phosphorylation status of [this protein] contributes to breast cancer proliferation. Moreover, we found that [this protein] was phosphorylated at T35 by HUNK, a serine/threonine kinase significantly correlated with human breast cancer overall survival and HER2-induced mammary tumorigenesis.

Regulated entity: ITM2A
Identifier: O43736
Protein name: Integral membrane protein 2A